DCTN1: innate immunity interactions
Curated in InnateDB. Organism: Homo sapiens.

Complex of 5 interactors (physical association). coimmunoprecipitation, epithelial cell, cervical cancer cell line, PMID 17139249
DCTN1 physically interacts with MAP2K6 (physical interaction). two hybrid, PMID 15375157; anti tag coimmunoprecipitation, kidney cell line, PMID 15375157
Ipo13 interacts with DCTN1 (physical association). two hybrid, PMID 27993670
MAP2K3 physically interacts with DCTN1 (physical interaction). two hybrid, PMID 15375157
MAPK8IP3 interacts with DCTN1 (physical association). anti tag coimmunoprecipitation, epithelial cell, cervical cell line, PMID 19211056